Quinate (cpd00248) in ModelSEED biochemistry

formula C7H11O6, charge -1, mass 191.0; SMILES O=C([O-])[C@]1(O)C[C@@H](O)[C@@H](O)[C@H](O)C1; InChIKey AAWZDTNXLSGCEK-WYWMIBKRSA-M

Synonyms: (-)-Quinic acid; (-)-quinate; (-)-quinic acid; (1S,3R,4S,5R)-1,3,4,5-tetrahydroxycyclohexanecarboxylate; 1L-1(OH),3,4/5-Tetrahydroxycyclohexanecarboxylate; Chinic acid; Kinic acid; L-Quinate

KEGG C00296; MetaCyc QUINATE; ChEBI 29751; BiGG quin, quin_kt

Formed in:
- CoA + O-Feruloylquinate => Quinate + Feruloyl-CoA (rxn01572, EC 2.3.1.99)
- H2O + Chlorogenate => H+ + Quinate + Caffeate (rxn02149, EC 3.1.1.42)
- Glucarate + Chlorogenate <=> Quinate + 2-O-Caffeoylglucarate (rxn02150, EC 2.3.1.98)
- CoA + p-Coumaroyl quinic acid => 4-Coumaroyl-CoA + Quinate (rxn05136, EC 2.3.1.133)
- H2O [inside] + Chlorogenate [inside] => H+ [outside] + Quinate [inside] + Caffeate [inside] (rxn12245)
- Quinate [inside] <=> Quinate [outside] (rxn12452)
- H+ [outside] + Quinate [outside] <=> H+ [inside] + Quinate [inside] (rxn12571)
- H2O + Chlorogenate => H+ + Quinate + CAFFEATE (rxn19301, EC 3.1.1.42)
- CoA => 4-Coumaroyl-CoA + Quinate (rxn42024, EC 2.3.1.133)
- NADH + H+ => NAD + Quinate (rxn47642, EC 1.1.1.24)
- CoA + 4-O-feruloyl-D-quinate => Quinate + Feruloyl-CoA (rxn48947)
Consumed in:
- NAD + Quinate <=> NADH + H+ + 5-Dehydroquinate (rxn01363, EC 1.1.1.24, 1.1.1.282)
- Pyrroloquinoline-quinone + Quinate => 5-Dehydroquinate + PQQH2 (rxn01364, EC 1.1.5.8, 1.1.99.25)
- Quinate + Caffeoyl-CoA <=> CoA + Chlorogenate (rxn01429, EC 2.3.1.133, 2.3.1.99)
- NADP + Quinate <=> NADPH + H+ + 5-Dehydroquinate (rxn04661, EC 1.1.1.282)
- Quinate + C15602 <=> 5-Dehydroquinate + p-Hydroquinone (rxn16165, EC 1.1.5.8)
- Quinate + Quinones <=> 5-Dehydroquinate + Reduced-Quinones (rxn16901, EC 1.1.5.8)
- Quinate + NAD-P-OR-NOP <=> H+ + 5-Dehydroquinate + NADH-P-OR-NOP (rxn24537, EC 1.1.1.282)
- Quinate + Vitamin K1 <=> 5-Dehydroquinate + Phytonadiol (rxn35592, EC 1.1.5.8)
- Quinate + p-Benzosemiquinone <=> H+ + Quinol + 5-Dehydroquinate (rxn35593, EC 1.1.5.8)
- Quinate + 2-Demethylmenaquinone 8 <=> 5-Dehydroquinate + 2-Demethylmenaquinol 8 (rxn35594, EC 1.1.5.8)
- Quinate + Demethylphylloquinone <=> 5-Dehydroquinate + 3-phytyl-1,4-naphtoquinol (rxn35595, EC 1.1.5.8)
- Quinate + Ubiquinone-8 => 5-Dehydroquinate + Ubiquinol-8 (rxn35596, EC 1.1.5.8)
- Quinate + Ubiquinone-9 => 5-Dehydroquinate + ubiquinol(9) (rxn35597, EC 1.1.5.8)
- Quinate + Ubidecarenone => 5-Dehydroquinate + ubiquinol(10) (rxn35598, EC 1.1.5.8)
- Quinate + Quinones <=> (nothing) (rxn42956, EC 1.1.5.8)
- Quinate + NAD-P-OR-NOP <=> H+ + NADH-P-OR-NOP (rxn45834)
- Quinate + a_quinone <=> 5-Dehydroquinate + a quinol (rxn49563)